Pathway figure: Simplified model of environmental, cell autonomous and systemic (antiviral) RNAi in insects
Paper: RNA Interference in Insects: Protecting Beneficials and Controlling Pests. Elise Vogel, et al. Front Physiol. 2018;9:1912. PMC6336832, F1
Possible Homo sapiens genes, matched automatically to the figure's text: AGO2

Caption: Simplified model of environmental, cell autonomous and systemic (antiviral) RNAi in insects. The siRNA pathway is triggered by dsRNA molecules. These duplexes naturally occur inside the cell during viral replication or can be artificially delivered. In the latter, cellular uptake of dsRNA, i.e., environmental RNAi, occurs via scavenger receptor-mediated endocytosis. Once inside the cell, i.e., cell autonomous RNAi, the dsRNA molecules are recognized in the cytoplasm and processed into siRNAs by Dcr2. Cleavage of viral RNA targets or endogenous transcripts is then further exerted by an Ago2-containing RISC, which encompasses the siRNA guide strand. Regarding antiviral RNAi in Drosophila, viral infection increases the formation of nanotube-like structures, through which short-distance transport of dsRNA and RISC components can occur. In addition, hemocyte-derived exosome-like vesicles systemically spread an antiviral RNAi signal (vsRNAs) in the hemolymph. This spread of the RNAi signal to cells in which the RNAi response had not been initiated before is named systemic RNAi. dsRNA, double stranded RNA. Dcr2, Dicer2. siRNA, small interfering RNA. RISC, RNA-induced silencing complex. Ago2, Argonaute2. vsRNA, viral small RNAs.
